Relations of Homo sapiens ONECUT3 in Comparative Toxicogenomics Database, through Pathway Commons

ONECUT3 is affected by 2-palmitoylglycerol [PMID 37199045]; Aflatoxin B2 alpha [PMID 30157460]; BKM120 [PMID 36139627]; aflatoxin B1 [PMID 30157460]; benzo[a]pyrene [PMID 27901495]; bisphenol A [PMID 31601247]; sodium arsenite [PMID 34032870]; sotorasib [PMID 36139627]; trametinib [PMID 36139627].